Pathway figure: Pro-apoptotic mechanisms of miR-217-5p regulating the ERK-MAPK pathway at different sites
Paper: miR-217-5p induces apoptosis by directly targeting PRKCI, BAG3, ITGAV and MAPK1 in colorectal cancer cells. Marion Flum, et al. J Cell Commun Signal. 2018 Jun;12(2):451-466. PMC5910322, Fig. 6
Automatic matches of the figure's words to Homo sapiens gene names (unchecked): ITGAV, GRB2, KRAS, PRKCI, BAG3, BRAF, RAC1, BAX, BAD, SOX2, ELK1, BCL2, MAPK1

Caption: Potential pro-apoptotic mechanisms of miR-217-5p regulating the ERK-MAPK pathway at different sites. MiR-217-5p was shown to directly downregulate PRKCI, ITGAV, BAG3 and MAPK1, connected in a signaling network modulating the ERK-MAPK pathway. Binding of extracellular matrix components to integrins comprising a β (ITGB) and α subunit such as αv (ITGAV) may activate the ERK- MAPK signaling pathway via focal adhesion kinase (FAK) activation, growth factor receptor-bound protein 2 (GRB2), and guanine nucleotide exchange factor son of sevenless (SOS), leading to the activation of the kinase cascade including KRAS, BRAF, MEK, and MAPK1 and the activation of, Phosphoinositide 3-kinase (PI3K)/Akt. These pathways culminate in the activation of survival and proliferation promoting transcription factors including c- myc, c-fos or Ets like protein 1 (Elk1), in the induction and stabilization of anti-apoptotic members (Bcl-2, Bcl-xL, Mcl-1) of the Bcl-2 protein family and the inhibition of pro-apoptotic members including the BH3-only members Bad and Bim promoting the initiation of intrinsic apoptosis via Bax and Bak. PRKCI, ITGAV, BAG3 and MAPK1 promote cell survival and proliferation by induction of transcription factors including NK-κB, AP1 or SOX2, or by induction of the ERK-MAPK pathway via Rac1
